iAF692: Coenzyme B Biosynthesis
Organism: Methanosarcina barkeri str. Fusaro
18 reactions and 5 genes.

- Acetyl-CoA + 2-Oxoglutarate → CoA + H+ + Trans-homoaconitate in the cytosol. AKGCAL (EC 4.1.3), encoded by Mbar_A2192.
- H2O + Trans-homoaconitate ⇌ S-homocitrate in the cytosol. THACH, no gene assigned.
- S-homocitrate ⇌ H2O + Cis-homoaconitate in the cytosol. SHCD, no gene assigned.
- H2O + Cis-homoaconitate ⇌ Threo-isohomocitrate in the cytosol. CHACH, encoded by Mbar_A1961 and Mbar_A0244.
- Threo-isohomocitrate + NAD+ → CO2 + NADH + 2-oxohexanedioic acid in the cytosol. TIHCD, encoded by Mbar_A0248.
- Acetyl-CoA + H2O + 2-oxohexanedioic acid → (R)-(homo)2citrate + CoA + H+ in the cytosol. AKACAL, encoded by Mbar_A2192.
- (R)-(homo)2citrate ⇌ Cis-(homo)2aconitate + H2O in the cytosol. RH2CD (EC 4.2.1.114), encoded by Mbar_A0244 and Mbar_A1961.
- Cis-(homo)2aconitate + H2O ⇌ (-)threo-iso(homo)2citrate in the cytosol. CH2ACH (EC 4.2.1.114), encoded by Mbar_A1961 and Mbar_A0244.
- NAD+ + (-)threo-iso(homo)2citrate → CO2 + NADH + 2-oxoheptanedioic acid in the cytosol. TIH2CD, encoded by Mbar_A0248.
- Acetyl-CoA + H2O + 2-oxoheptanedioic acid → (R)-(homo)3citrate + CoA + H+ in the cytosol. AKPCAL, encoded by Mbar_A2192.
- (R)-(homo)3citrate ⇌ H2O + Cis-(homo)3aconitate in the cytosol. RH3CD (EC 4.2.1.114), encoded by Mbar_A0244 and Mbar_A1961.
- H2O + Cis-(homo)3aconitate ⇌ (-)threo-iso(homo)3citrate in the cytosol. CH3ACH (EC 4.2.1.114), encoded by Mbar_A0244 and Mbar_A1961.
- NAD+ + (-)threo-iso(homo)3citrate → 2-oxooctanedioic acid + CO2 + NADH in the cytosol. TIH3CD, encoded by Mbar_A0248.
- 2-oxooctanedioic acid + Acetyl-CoA + H2O → (R)-Glycerate + Pimeloyl-CoA in the cytosol. AKSCAL, no gene assigned.
- 2-oxooctanedioic acid + H+ → 7-oxoheptanoic acid + CO2 in the cytosol. AKSDC, no gene assigned.
- 7-oxoheptanoic acid + L-Cysteine + H+ + NADH → 7-mercaptoheptanoic acid + NAD+ + L-Serine in the cytosol. 7MHS, no gene assigned.
- 7-mercaptoheptanoic acid + ATP + L-Threonine → 7-mercaptoheptanoylthreonine + ADP + H+ + Phosphate in the cytosol. 7MHTS, no gene assigned.
- 7-mercaptoheptanoylthreonine + ATP → ADP + Coenzyme b + H+ in the cytosol. COBS (EC 2.7.1.-), encoded by Mbar_A0806.